MNXR107772: D-aldose:NAD+ 1-oxidoreductase

Reaction: NADH (MNXM10) + D-Aldonolactone (MNXM167543) = D-Aldose (MNXM48382) + NAD(+) (MNXM8)
Not balanced or not checked.
Compounds:
- NADH (MNXM10; chebi:57945), C21H27N7O14P2, charge -2, SMILES NC(=O)C1=CN([C@@H]2O[C@H](COP(=O)([O-])OP(=O)([O-])OC[C@H]3O[C@@H](N4C=NC5=C4N=CN=C5N)[C@H](O)[C@@H]3O)[C@@H](O)[C@H]2O)C=CC1
- D-Aldonolactone (MNXM167543; keggC:C16830)
- D-Aldose (MNXM48382; keggC:C00737), C6H12O6, charge 0, SMILES OC[C@H]1OC(O)C(O)C(O)C1O
- NAD(+) (MNXM8; chebi:57540), C21H26N7O14P2, charge -1, SMILES NC(=O)C1=CC=C[N+]([C@@H]2O[C@H](COP(=O)([O-])OP(=O)([O-])OC[C@H]3O[C@@H](N4C=NC5=C4N=CN=C5N)[C@H](O)[C@@H]3O)[C@@H](O)[C@H]2O)=C1
EC numbers: 1.1.1.121 (aldose 1-dehydrogenase (NAD(+)))

The same reaction in each source database:
- KEGG R02847 (D-aldose:NAD+ 1-oxidoreductase): D-Aldose + NAD+ <=> D-Aldonolactone + NADH + H+
- ModelSEED rxn39368 (D-Aldose:NAD+ 1-oxidoreductase): NAD + D-Aldose = NADH + H+ + D-Aldonolactone
